Organism: Homo sapiens

Regulation collected from pathway and interaction resources:
ABL1 (Tyrosine-protein kinase ABL1) acts on [this gene product] [SPIKE; PMID 17892306, 20841568]
Binding partners, no direction known: DLD [HINT, HPRD; PMID 33961781, 9727038]; DLST [HPRD, SPIKE; PMID 9727038, 16189514]; PLSCR1 [HPRD, SPIKE; PMID 16189514, 16713569]

Intercellular roles and location: intracellular

Target: OGDH
Identifier: Q02218
Protein name: 2-oxoglutarate dehydrogenase complex component E1